Reaction: H2O + 5'-Phosphopolynucleotide <-> Phosphate + Polynucleotide (SABIO-RK)

Semliki forest virus: polynucleotide 5'-phosphatase (EC 3.1.3.33), P08411. Source: Identification of a novel function of the alphavirus capping apparatus. RNA 5'-triphosphatase activity of Nsp2 (PMID 10748213).
  H2O + 5'-Phosphopolynucleotide => Phosphate + Polynucleotide; rate law Michaelis-Menten; recombinant; pH 8, 25 °C; concentration(unknown compound) 2.5e-09 M, kcat 0.09167 s^-1, Vmax 9.167e-10 M s^-1, concentration(5'-Phosphopolynucleotide) 2e-07 to 5e-06 M, Km(5'-Phosphopolynucleotide) 2.99e-06 M